Madd (MGI:MGI:2444672)
Organism: Mus musculus
Type: Gene Ontology causal activity model

Annotated activities:
- Madd acts causally upstream of or within negative regulation of apoptotic signaling pathway [mutant phenotype: PMID 14735464]